Regulated entity: glutarate(2-)
Type: small molecule
Organism: Homo sapiens
Identifier: CHEBI:30921

Curated causal relations that act on it:
- ACOT4 (Peroxisomal succinyl-coenzyme A thioesterase) up-regulates the quantity of glutarate(2-) (small molecule) by chemical modification.
  Evidence (PMID 33148467): The acyl-CoA thioesterase (ACOT) family catalyses the hydrolysis of acyl-CoA thioesters to their corresponding non-esterified fatty acid and coenzyme A (CoA).
- ACOT8 (Acyl-coenzyme A thioesterase 8) up-regulates the quantity of glutarate(2-) (small molecule) by chemical modification.
  Evidence (PMID 33148467): The acyl-CoA thioesterase (ACOT) family catalyses the hydrolysis of acyl-CoA thioesters to their corresponding non-esterified fatty acid and coenzyme A (CoA).
- glutaryl-CoA(5-) (small molecule) up-regulates the quantity of glutarate(2-) (small molecule) as its precursor.
  Evidence (PMID 33148467): The acyl-CoA thioesterase (ACOT) family catalyses the hydrolysis of acyl-CoA thioesters to their corresponding non-esterified fatty acid and coenzyme A (CoA).